3-(2-hydroxy-2-methylpropyl)benzene-1,2-diol (cpd47532) in ModelSEED biochemistry

formula C10H14O3, charge 0, mass 182.219; SMILES CC(C)(O)Cc1cccc(O)c1O; InChIKey YQXXRXLETZYUKJ-UHFFFAOYSA-N

Synonyms: 2-hydroxy-3-(3-methylpropan-2-ol) phenol

MetaCyc CPD-24218

Formed in:
- Donor-H2 + 3-(2-hydroxy-2-methylpropyl)cyclohexa-3,5-diene-1,2-dione <=> Acceptor + 3-(2-hydroxy-2-methylpropyl)benzene-1,2-diol (rxn59826)
Consumed in:
- O2 + 3-(2-hydroxy-2-methylpropyl)benzene-1,2-diol => H+ + (2Z,4E)-2,8-dihydroxy-8-methyl-6-oxonona-2,4-dienoate (rxn60593)